MNXR99586: Iron-sulfur cluster damage (nitrous oxide, spontaneous)

Reaction: 2 nitric oxide (MNXM1107902) + 2 [4Fe-4S](2+) cluster (MNXM732007) = 2 Fe(3+) (MNXM1370984) + 2 [3Fe-4S] damaged iron-sulfur cluster (MNXM147396) + nitrous oxide (MNXM738430) + H2O (WATER)
Not balanced or not checked.
Compounds:
- nitric oxide (MNXM1107902; chebi:16480), NO, charge 0, SMILES [N]=O
- [4Fe-4S](2+) cluster (MNXM732007; chebi:33722), H4Fe4S4, charge 2, SMILES [H]S12[Fe]3S4([H])[Fe]1S1([H])[Fe+]2S3([H])[Fe+]41
- Fe(3+) (MNXM1370984; chebi:29034), Fe, charge 3, SMILES [Fe+3]
- [3Fe-4S] damaged iron-sulfur cluster (MNXM147396; biggM:3fe4s)
- nitrous oxide (MNXM738430; chebi:17045), N2O, charge 0, SMILES N#[N+][O-]
- H2O (WATER; mnx:WATER), H2O, charge 0, SMILES [H]O[H]

The same reaction in each source database:
- BiGG FESD2s (Iron-sulfur cluster damage (nitrous oxide, spontaneous)): 2 [3Fe-4S] damaged iron-sulfur cluster + 2 Iron (Fe3+) + H2O H2O + Nitrous oxide = 2 [4Fe-4S] iron-sulfur cluster + 2 H+ + 2 Nitric oxide
